SUV39H1 (Homo sapiens): relations recorded in PhosphoSitePlus

SUV39H1 has its phosphorylation controlled by CDK2 [PMID 17924679, 18669648, 19413330, 19651622, 19664995, 19690332 and 21 more].